Organism: Campylobacter curvus (strain 525.92)

Sub-pathway: UDP from UMP (UMPK route)
Step 1 of 1: Uridylate kinase, gene pyrH (Ccur92_05830), UniProt A7GXE5, EC 2.7.4.22
  UMP + ATP = UDP + ADP [RHEA:24400]
  Regulation: Allosterically activated by GTP. Inhibited by UTP.
  Location: Cytoplasm
  Evidence for the pathway: by sequence model

Pathway: CTP biosynthesis via de novo pathway (pyrimidine metabolism) in Campylobacter curvus (strain 525.92).
